Ortholog: ADP-ribosylation factor 6
KEGG ortholog K07941
Symbol: ARF6

## Pathways
  Ras signaling pathway (map04014)
  Phospholipase D signaling pathway (map04072)
  Endocytosis (map04144)
  IgSF CAM signaling (map04517)
  Fc gamma R-mediated phagocytosis (map04666)
  Pathogenic Escherichia coli infection (map05130)
  Shigellosis (map05131)
  Salmonella infection (map05132)
  Yersinia infection (map05135)

## Functional classification
  KEGG Orthology (KO) > Brite Hierarchies > Protein families: genetic information processing > Membrane trafficking
  KEGG Orthology (KO) > Brite Hierarchies > Protein families: signaling and cellular processes > Exosome
  KEGG Orthology (KO) > Brite Hierarchies > Protein families: signaling and cellular processes > GTP-binding proteins
  Membrane trafficking > Endocytosis > Lipid raft mediated endocytosis > Arf6-dependent endocytosis
  Membrane trafficking > Endocytosis > Arf GTPases and associated proteins > Arf GTPases
  Exosome > Exosomal proteins > Exosomal proteins of haemopoietic cells  (B-cell, T-cell, DC-cell, reticulocyte, and mast cell)
  Exosome > Exosomal proteins > Exosomal proteins of colorectal cancer cells
  GTP-binding proteins > Small (monomeric) G-proteins > Arf/Sar Family > Arf [OT]

## Genes in model organisms
  Homo sapiens (human): ARF6
  Mus musculus (house mouse): Arf6
  Drosophila melanogaster (fruit fly): Arf6
  Caenorhabditis elegans (nematode): arf-6
  Saccharomyces cerevisiae (budding yeast): ARF3
  Rattus norvegicus (rat): Arf6
  Danio rerio (zebrafish): arf6b, arf6a
  Schizosaccharomyces pombe (fission yeast): arf6

## References
  Pasqualato S et al. The structural GDP/GTP cycle of human Arf6. EMBO Rep 2:234-8 (2001) doi:10.1093/embo-reports/kve043
